MNXR204448: reaction in the MetaNetX namespace

Reaction: cardiolipin + glycerol = 2 Phosphatidylglycerol + 2 H(+)
Mass and charge balanced.
Compounds:
- cardiolipin (MNXM1563931; vmhM:clpn_hs), C13H18O17P2*4, charge 0, SMILES [*]C(=O)OC[C@H](COP(=O)(O)OCC(O)COP(=O)(O)OC[C@@H](COC([*])=O)OC([*])=O)OC([*])=O
- glycerol (MNXM89612; chebi:17754), C3H8O3, charge 0, SMILES OCC(O)CO
- Phosphatidylglycerol (MNXM1564065; vmhM:pglyc_hs), C8H12O10P*2, charge -1, SMILES [*]C(=O)OCC(COP(=O)([O-])OCC(O)CO)OC([*])=O
- H(+) (MNXM1; mnx:PROTON), H, charge 1, SMILES [H+]

The same reaction in each source database:
- VMH CLS: 2 Phosphatidylglycerol => Glycerol + cardiolipin
